meso-Tartrate (cpd00432) in ModelSEED biochemistry

formula C4H4O6, charge -2, mass 148.0; SMILES O=C([O-])[C@@H](O)[C@@H](O)C(=O)[O-]; InChIKey FEWJPZIEWOKRBE-XIXRPRMCSA-L

Synonyms: (2R,3S)-2,3-dihydroxybutanedioate; (2R,3S)-2,3-dihydroxysuccinate; (2R,3S)-tartrate; meso-tartaric acid; M-tartarate; M-tartaric acid; erythrarate; meso-Tartaric acid

KEGG C00552; MetaCyc MESO-TARTRATE; ChEBI 30928; BiGG tartr__M

Formed in:
- Tartrate <=> meso-Tartrate (rxn01848, EC 5.1.2.5)
- H2O + trans-2,3-Epoxysuccinate <=> meso-Tartrate (rxn01849, EC 3.3.2.4)
- 2 H+ [outside] + meso-Tartrate [outside] <=> 2 H+ [inside] + meso-Tartrate [inside] (rxn11398)
Consumed in:
- NAD + meso-Tartrate <=> NADH + H+ + Dihydroxyfumarate (rxn01846, EC 1.3.1.7)
- NAD + meso-Tartrate <=> NADH + H+ + Oxaloglycolate (rxn01847, EC 1.1.1.93)
- meso-Tartrate + 1-O-coumaroyl-beta-D-glucose <=> D-Glucose + (2R,3S)-trans-coutarate (rxn42486)